Ncf4 (MGI:MGI:109186)
GO-CAM causal activity model. Organism: Mus musculus.

Annotated activities:
- Ncf4 has protein binding; input Ncf1 [PMID 9490028]
- Ncf4 has protein binding; input Ncf2 [PMID 9490028]
Other statements:
- Ncf4 (located in cytoplasm) [PMID 15850784]